EC 3.1.2.6: hydroxyacylglutathione hydrolase (BRENDA) (part 1 of 5)
BRENDA pathways: formaldehyde oxidation; methylglyoxal degradation
KEGG pathways: Methane metabolism; Microbial metabolism in diverse environments; Pyruvate metabolism
MetaCyc pathways: formaldehyde oxidation II (glutathione-dependent); methylglyoxal degradation I; methylglyoxal degradation VIII

Protein in Homo sapiens: studied in [vander Jagt 1989, Uotila 1979, Uotila 1973, Van der Jagt 1993, Gillespie 1981, Cameron 1999, Aceto 1998, Allen 1993, Uotila 1989, Dragani 1999, Ridderstroem 2000, Antognelli 2006b, Danford 2010, Galeazzi 2018]; HAGH (Q16775) [Ridderström 1996, Rulli 2006, Xu 2006, Park 2006, Chen 2009, Ercolani 2016, James 2017]; HAGH (Q16775) (HAGH gene encodes both cytosolic and mitochondrial forms of glyoxalase II; HAGH (Q16775): cytosolic and mitochondrial isozyme, both encoded by gene HAGH for hydroxyacylglutathione hydrolase) [Cordell 2004]; recombinant cytosolic isozyme expressed in Escherichia coli [Scire 2000]; purified recombinant cytosolic isozyme [Scire 2002]
Reaction and mechanism in Homo sapiens: S-(2-hydroxyacyl)glutathione + H2O = glutathione + a 2-hydroxy carboxylate (active site residue Tyr175 contributes to the binding of glutathione derivatives by its hydroxyl group which forms hydrogen binds to the glycine in the glutathione moiety) [Ridderstroem 2000]
Natural substrates and products in Homo sapiens: S-D-lactoylglutathione + H2O -> glutathione + D-lactate [Cordell 2004]; S-(2-hydroxyacyl)glutathione + H2O -> glutathione + a 2-hydroxycarboxylate anion (enzyme is part of the glyoxalase system and involved in detoxification of methylglyoxal) [Scire 2000]; the GLX2 gene, which encodes glyoxalase II enzyme, is up-regulated by p63 and p73. Accordingly, a specific responsive element is found in intron 1 of the GLX2 gene, which can be activated and bound by p63 and p73. Upon overexpression, the cytosolic, but not the mitochondrial, GLX2 inhibits the apoptotic response of a cell to methylglyoxal, a by-product of glycolysis. Cells deficient in GLX2 are hypersensitive to methylglyoxal-induced apoptosis. A deficiency in GLX2 enhances the susceptibility of a cell to DNA damage-induced apoptosis in a p53-dependent manner [Xu 2006]; GlxII belongs to the metallo-beta-lactamase superfamily of proteins, in which a zinc-binding motif is conserved [Chen 2009]; the glyoxalase system can detoxify methylglyoxal, a by-product of carbohydrate and lipid metabolism, which can produce toxic effects by reacting with RNA, DNA and proteins [Chen 2009]; The glyoxalase system catalyzes the conversion of toxic methylglyoxal to nontoxic D-lactic acid using glutathione as a coenzyme. Glyoxalase II is a binuclear Zn-enzyme that catalyzes the second step of this conversion, namely the hydrolysis of S-D-lactoylglutathione, which is the product of the glyoxalase I (EC 4.4.15) reaction. [Chen 2009]; S-D-lactoylglutathione + H2O <=> glutathione + D-lactic acid [Chen 2009]; S-(2-hydroxyacyl)glutathione + H2O -> glutathione + a 2-hydroxycarboxylate [James 2017]
Substrates and products in Homo sapiens: lactoylglutathione + H2O -> D-lactate + glutathione [vander Jagt 1989, Uotila 1973, Uotila 1989, Ridderström 1996]; S-acetoacetylglutathione + H2O -> acetoacetate + glutathione [vander Jagt 1989, Uotila 1989]; S-acetylglutathione + H2O -> acetate + glutathione [vander Jagt 1989, Uotila 1989, James 2017]; S-formylglutathione + H2O -> formate + glutathione [vander Jagt 1989, Uotila 1989]; S-glyceroylglutathione + H2O -> glycerate + glutathione [vander Jagt 1989, Uotila 1973, Uotila 1989]; S-glycerylglutathione + H2O -> glycerate + glutathione [vander Jagt 1989, Allen 1993, Uotila 1989]; S-glycoloylglutathione + H2O -> glycolate + glutathione [vander Jagt 1989, Allen 1993, Uotila 1989]; S-lactoylglutathione + H2O -> D-lactate + glutathione [vander Jagt 1989, Uotila 1973, Uotila 1989]; S-mandeloylglutathione + H2O -> mandelate + glutathione [vander Jagt 1989, Allen 1993, Uotila 1989, Ridderström 1996]; S-propionylglutathione + H2O -> propionate + glutathione [vander Jagt 1989, Uotila 1989]; S-succinylglutathione + H2O -> succinate + glutathione [vander Jagt 1989, Uotila 1989]; S-acetoacetylglutathione + H2O -> acetoacetate + glutathione (55.6% of the activity with S-lactoylglutathione) [Uotila 1973]; S-acetylglutathione + H2O -> acetate + glutathione (8.6% of the activity with S-lactoylglutathione) [Uotila 1973]; S-formylglutathione + H2O -> formate + glutathione (37.7% of the activity with S-lactoylglutathione) [Uotila 1973]; S-glycerylglutathione + H2O -> glycerate + glutathione (61.6% of the activity with S-lactoylglutathione) [Uotila 1973]; S-glycoloylglutathione + H2O -> glycolate + glutathione (38.6% of the activity with S-lactoylglutathione) [Uotila 1973]; S-mandeloylglutathione + H2O -> mandelate + glutathione (4.8% of the activity with S-lactoylglutathione) [Uotila 1973]; S-propionylglutathione + H2O -> propionate + glutathione (13.5% of the activity with S-lactoylglutathione) [Uotila 1973]; S-succinylglutathione + H2O -> succinate + glutathione (29.2% of the activity with S-lactoylglutathione) [Uotila 1973]; S-(N-hydroxy-N-bromophenylcarbamoyl)glutathione + H2O -> N-hydroxy-N-bromophenylcarbamate + glutathione (weak substrate) [Cameron 1999]; lactoylglutathione + H2O -> D-lactate + glutathione (S-D-lactoylglutathione) [Allen 1993]; S-D-mandeloylglutathione + H2O -> D-mandelate + glutathione [Allen 1993, Ridderström 1996]; S-L-glyceroylglutathione + H2O -> glycerate + glutathione [Allen 1993]; S-D-lactoylglutathione + H2O -> glutathione + D-lactate [Ridderstroem 2000, Scire 2002]
Substrates and products in Homo sapiens: enzyme shows broad substrate specificity with a preference for 2-hydoxy thiol esters [Cordell 2004]; S-(2-hydroxyacyl)glutathione + H2O -> glutathione + a 2-hydroxycarboxylate anion [Scire 2000]; S-D-lactoylglutathione + H2O -> D-lactate + glutathione [Antognelli 2006b, Ercolani 2016, Galeazzi 2018]; S-(N-hydroxy-N-bromophenylcarbamoyl)glutathione + H2O -> ? (slow model substrate for computational study, the substrate does not coordinate to any of the zinc ions in the Michaelis complex. The hydroxyl group forms a hydrogen bond to the Asp58 residue.) [Chen 2009]; S-methyl hydroxy(phenyl)ethanethioate + H2O -> methanethiol + hydroxy(phenyl)acetic acid (thioester hydrolysis promoted by a mononuclear zinc complex) [Danford 2010]; the enzyme does not promote S-glutathionylation of GAPDH [Galeazzi 2018]
Metals and ions in Homo sapiens: Zn2+ (essential for maintainance of native structure of the enzyme. Binding to the apoenzyme occurs during an essential step of refolding) [Dragani 1999]; Zn2+ (glyoxalase I is a binuclear zinc-enzyme, Zn2+ stabilizes the charge of tetrahedral intermediate thereby lowering the barrier for the nucleophilic attack, while Zn1 stabilizes the charge of the thiolate product, thereby facilitating the C-S bond cleavage) [Chen 2009]; Zinc (the mononuclear zinc complex [(bpta)Zn](ClO4)2 x 0.5 H2O promotes the hydrolysis of thioester when dissolved in CH3CN:H2O (50:50 buffered at pH 9.0). This reaction results in the formation of a mixture of CD3SH and a zinc thiolate complex, the latter of which can be protonated to generate additional CD3SH) [Danford 2010]; Zn2+ (contains two zinc atoms) [Galeazzi 2018]
Activators (+) in Homo sapiens: the mononuclear zinc complex [(bpta)Zn](ClO4)2 x 0.5 H2O promotes the hydrolysis of thioester when dissolved in CH3CN:H2O (50:50 buffered at pH 9.0). This reaction results in the formation of a mixture of CD3SH and a zinc thiolate complex, the latter of which can be protonated to generate additional CD3SH [Danford 2010]
Inhibitors (-) in Homo sapiens: 2,4,6-Trinitrobenzenesulfonate [vander Jagt 1989, Uotila 1973]; AsO2- [Uotila 1973]; CdCl2 [Uotila 1973]; copper acetate (above 15 mM) [Uotila 1973]; diphosphate (25 mM, 50% inhibition) [Uotila 1973]; glutathione (weak competitive) [Uotila 1973]; Hg2+ (HgCl2, most potent inhibitor) [Uotila 1973]; KCl (above 15 mM) [Uotila 1973]; NaCl (above 15 mM) [Uotila 1973]; NH4Cl (above 15 mM) [Uotila 1973]; oxalate (20 mM, 38% inhibition) [Uotila 1973]; phosphate (67 mM, 35% inhibition) [Uotila 1973]; 2,4,6-Trinitrobenzenesulfonate (N-acetyl-S-(p-bromobenzyl)glutathione protects) [Van der Jagt 1993]; N-acetyl-S-(p-bromobenzyl)glutathione (competitive) [Van der Jagt 1993]; 12-O-tetradecanoylphorbol-13-acetate [Gillespie 1981]; S-p-nitrobenzyloxycarbonylglutathione (potent competitive) [Allen 1993]; glutathione [Uotila 1989]; methylglyoxal-glutathione hemimercaptal [Uotila 1989]; N-acetyl-S-(p-bromobenzyl)glutathione [Uotila 1989]; S-p-nitrobenzyloxycarbonylglutathione [Uotila 1989]; Guanidine-HCl (below 1 M, inactivation occurs without loss of the secondary structure) [Dragani 1999]; S-(N-hydroxy-N-bromophenylcarbamoyl)glutathione (competitive inhibition) [Ridderstroem 2000]; cardiolipin (negatively charged phospholipid, inhibits the cytosolic isozyme noncompetitively, specific ionic and probably also hydrophobic interaction) [Scire 2000]; dioleoyl phosphatidic acid (i.e. DOPA, negatively charged phospholipid, strongly inhibits the cytosolic isozyme noncompetitively, specific ionic and probably also hydrophobic interaction) [Scire 2000]; dipalmitoylphosphatidylserine (negatively charged phospholipid, inhibits the cytosolic isozyme noncompetitively, specific ionic and probably also hydrophobic interaction) [Scire 2000]; no effect by neutral phospholipids, phospholipid binding studies [Scire 2000]; phosphatidylserine (negatively charged phospholipid, inhibits the cytosolic isozyme noncompetitively, specific ionic and probably also hydrophobic interaction) [Scire 2000]; acidic phospholipids (noncompetitive inhibition, lower thermal stability of the enzyme, inhibit protein intermolecular interactions/aggregation by thermal denaturation, small changes in the secondary structure are caused) [Scire 2002]; anionic phospholipids (noncompetitive inhibition, cytosolic isozyme) [Scire 2002]
Ki in Homo sapiens: 25 mM for diphosphate [Uotila 1973]; 0.0012 mM for S-(N-hydroxy-N-bromophenylcarbamoyl)glutathione (recombinant wild-type enzyme, pH 7.1, 37°C) [Ridderstroem 2000]; 0.035 mM for S-(N-hydroxy-N-bromophenylcarbamoyl)glutathione (recombinant mutant Y175F, pH 7.1, 37°C) [Ridderstroem 2000]; 0.0002 mM for dioleoyl phosphatidic acid (cytosolic isozyme, pH 7.2, 25°C) [Scire 2000]; 0.0022 mM for dipalmitoylphosphatidylserine (cytosolic isozyme, pH 7.2, 25°C) [Scire 2000]; 0.006 mM for cardiolipin (cytosolic isozyme, pH 7.2, 25°C) [Scire 2000]; 0.055 mM for phosphatidylserine (cytosolic isozyme, pH 7.2, 25°C) [Scire 2000]
KM in Homo sapiens: 0.016 mM for S-mandeloylglutathione (enzyme from liver) [vander Jagt 1989, Uotila 1989]; 0.07 mM for S-glycolylglutathione (enzyme from liver) [vander Jagt 1989, Uotila 1989]; 0.109 mM for S-glyceroylglutathione (enzyme from liver) [vander Jagt 1989, Uotila 1989]; 0.153 mM for S-formylglutathione (enzyme from liver) [vander Jagt 1989, Uotila 1989]; 0.19 mM for S-Lactoylglutathione (enzyme from liver) [vander Jagt 1989, Uotila 1989]; 0.2 mM for S-succinylglutathione (enzyme from liver) [vander Jagt 1989, Uotila 1989]; 0.213 mM for S-propionylglutathione (enzyme from liver) [vander Jagt 1989, Uotila 1989]; 0.266 mM for S-acetylglutathione (enzyme from liver) [vander Jagt 1989, Uotila 1989]; 0.295 mM for S-Acetoacetylglutathione (enzyme from liver) [vander Jagt 1989, Uotila 1989]; 0.0164 mM for S-mandeloylglutathione [Uotila 1973]; 0.07 mM for S-glycolylglutathione [Uotila 1973]; 0.109 mM for S-glyceroylglutathione [Uotila 1973]; 0.153 mM for S-formylglutathione [Uotila 1973]; 0.19 mM for S-Lactoylglutathione [Uotila 1973]; 0.2 mM for S-succinylglutathione [Uotila 1973]; 0.213 mM for S-propionylglutathione [Uotila 1973]; 0.266 mM for S-acetylglutathione [Uotila 1973]; 0.296 mM for S-Acetoacetylglutathione [Uotila 1973]; 0.0218 mM for S-D-mandeloylglutathione [Allen 1993]; 0.0966 mM for S-L-glyceroylglutathione [Allen 1993]; 0.146 mM for S-D-lactoylglutathione [Allen 1993]; 0.237 mM for S-glycolylglutathione [Allen 1993]; 0.015 mM for S-mandeloylglutathione (enzyme from brain) [Uotila 1989]; 0.304 mM for S-Lactoylglutathione (enzyme from brain) [Uotila 1989]; 1.16 mM for S-glycolylglutathione (brain) [Uotila 1989]; Km-values of wild-type and mutant enzymes [Dragani 1999]; 0.026 mM for S-D-mandeloylglutathione (enzyme from erythrocytes) [Ridderström 1996]; 0.029 mM for S-D-mandeloylglutathione (recombinant enzyme) [Ridderström 1996]; 0.172 mM for S-Lactoylglutathione (enzyme from erythrocytes) [Ridderström 1996]; 0.187 mM for S-D-lactoylglutathione (recombinant enzyme) [Ridderström 1996]; 0.2 mM for S-D-lactoylglutathione (recombinant wild-type enzyme, pH 7.1, 37°C) [Ridderstroem 2000]; 1.6 mM for S-D-lactoylglutathione (recombinant mutant Y175F, pH 7.1, 37°C) [Ridderstroem 2000]; kinetics in presence of liposomes consisting of different phospholipids [Scire 2000]; 0.152 mM for S-(2-hydroxyacyl)glutathione (cytosolic isozyme, pH 7.2, 25°C, in presence of dioleoyl phosphatidic acid) [Scire 2000]; 0.169 mM for S-(2-hydroxyacyl)glutathione (cytosolic isozyme, pH 7.2, 25°C, in presence of cardiolipin) [Scire 2000]
KM in Homo sapiens: 0.191 mM for S-(2-hydroxyacyl)glutathione (cytosolic isozyme, pH 7.2, 25°C, in presence of dipalmitoylphosphatidylserine) [Scire 2000]; 0.201 mM for S-(2-hydroxyacyl)glutathione (cytosolic isozyme, pH 7.2, 25°C) [Scire 2000]
kcat in Homo sapiens: 183 s-1 for S-D-mandeloylglutathione [Allen 1993]; 727 s-1 for S-D-lactoylglutathione [Allen 1993]; 1490 s-1 for S-L-glyceroylglutathione [Allen 1993]; 1740 s-1 for S-glycoloylglutathione [Allen 1993]; 188 s-1 for S-mandeloylglutathione (enzyme from erythrocytes) [Ridderström 1996]; 201 s-1 for S-mandeloylglutathione (recombinant enzyme) [Ridderström 1996]; 755 s-1 for S-mandeloylglutathione (enzyme from erythrocytes) [Ridderström 1996]; 780 s-1 for S-Lactoylglutathione (recombinant enzyme) [Ridderström 1996]; 510 s-1 for S-D-lactoylglutathione (recombinant mutant Y175F, pH 7.1, 37°C) [Ridderstroem 2000]; 780 s-1 for S-D-lactoylglutathione (recombinant wild-type enzyme, pH 7.1, 37°C) [Ridderstroem 2000]; 280 s-1 for S-D-lactoylglutathione [Chen 2009]
Specific activity in Homo sapiens: 822 µmol/min/mg [vander Jagt 1989, Uotila 1973]; 2007 µmol/min/mg [Allen 1993]
Function in Homo sapiens: metabolism (the enzyme performs S-glutathionylation of actin and malate dehydrogenase) [Ercolani 2016]; metabolism (the enzyme limits lysine N-acetylation and N-succinylation of mitochondrial proteins) [James 2017]
Localisation in Homo sapiens: cytosol [Cordell 2004, Xu 2006, Ercolani 2016]; cytosol (cytosolic isozyme) [Cordell 2004, Scire 2000]; mitochondrial matrix (mitochondrial isozyme is targeted directly to the mitochondrial matrix due to a mitochondrial targeting sequence) [Cordell 2004]; mitochondrion [Cordell 2004, Xu 2006, James 2017]; cytosol (cytosolic isozyme, soluble) [Scire 2002]
Source tissue in Homo sapiens: brain [vander Jagt 1989, Van der Jagt 1993, Uotila 1989]; erythrocyte [vander Jagt 1989, Uotila 1979, Van der Jagt 1993, Allen 1993, Uotila 1989, Ridderström 1996]; fibroadenoma cell (fibroadenoma mammae cells) [vander Jagt 1989]; glioblastoma cell (glioblastoma multiform cells) [vander Jagt 1989]; liver [vander Jagt 1989, Uotila 1979, Uotila 1973, Van der Jagt 1993, Uotila 1989, Scire 2000, Scire 2002, Ercolani 2016]; muscle [vander Jagt 1989]; polymorphonuclear leukocyte [Gillespie 1981]; BT-20 cell (human breast cancer cell, estrogen-receptor negative) [Rulli 2006]; MCF-7 cell (human breast cancer cell, estrogen-receptor positive) [Rulli 2006]; kidney [Antognelli 2006b]; kidney tumor cell (transcription of glyoxalase II is about threefold increased in cancerous tissue comared to noncancerous tissue. Glyoxalase II activity is significantly lower in pathological tissues than in normal ones) [Antognelli 2006b]
Variants in Homo sapiens: W199F (mid-point of unfolding transition curve is not very different from that of wild-type. Stability of the active site is slightly affected) [Dragani 1999]; W57F (mid-point of unfolding transition curve is not very different from that of wild-type enzyme. Stability of the active site is slightly affected) [Dragani 1999]; Y175F (site-directed mutagenesis, mutation has a marginal effect on kcat, but leads to a 8fold increased Km for S-(2-hydroxyacyl)glutathione compared to the wild-type, mutant shows a 30fold increased sensitivity to inhibition by S-(N-hydroxy-N-bromophenylcarbamoyl)glutathione compared to the wild-type enzyme) [Ridderstroem 2000]; introduction of beta-lactamase activity into the alphabeta/betaalpha metallohydrolase scaffold of glyoxalase II. The resulting enzyme, evMBL8 (evolved metallo beta-lactamase 8), completely loses its original activity and, instead, catalyzes the hydrolysis of, thus increasing resistance to Escherichia coli growth on cefotaxime by a factor of about 100 [Park 2006]
Subunits in Homo sapiens: monomer (1 * 29200, SDS-PAGE) [Allen 1993]; monomer [Uotila 1989]; x * 29000, SDS-PAGE [Ridderström 1996]; x * 28861, calculation from nucleotide sequence [Ridderström 1996]
Molecular weight in Homo sapiens: 21000 Da (gel filtration) [Uotila 1979, Uotila 1989]; 22900 Da (gel filtration) [Uotila 1973, Uotila 1989]; 29200 Da (1 * 29200, SDS-PAGE) [Allen 1993]; 24000 Da [Uotila 1989]; 28861 Da (x * 28861, calculation from nucleotide sequence) [Ridderström 1996]; 29000 Da (x * 29000, SDS-PAGE) [Ridderström 1996]
pH optimum in Homo sapiens: 6.8-7.5 [vander Jagt 1989, Uotila 1973, Van der Jagt 1993, Uotila 1989]; 7.1 (assay at) [Ridderstroem 2000]; 7.2 (assay at) [Scire 2000, Scire 2002]
Temperature optimum in Homo sapiens: 37 °C (assay at) [Ridderstroem 2000]; 25 °C (assay at) [Scire 2000, Scire 2002]
Thermal stability in Homo sapiens: 35 °C (pH 7, 5 min, stable up to) [Uotila 1973]; 45 °C (pH 7, 5 min, 50% loss of activity) [Uotila 1973]; 60 °C (pH 7, 5 min, complete inactivation) [Uotila 1973]
Stability in Homo sapiens: 50% loss of activity on freezing and thawing [Uotila 1973]; bovine serum albumin and glycerol, 30% v/v remove the sensitivity to freezing [Uotila 1973]; dialysis, 50% loss of activity after 8 h [Uotila 1973]; EDTA, 1 mM, labilizes the enzyme in long-term storage [Uotila 1973]; partially proteolyzed by trypsin, under nondenaturing conditions, only at the level of the C-terminal region. Inactivation of the enzyme without loss of the secondary structure [Aceto 1998]
Crystal structure in Homo sapiens: glyoxalase II and its complex with S-(N-hydroxy-N-bromophenylcarbamoyl)glutathione [Cameron 1999]; Computational study, the bond distances of the bridging hydroxide to the two zinc ions are calculated to be 1.99 and 1.95 A, to be compared to the crystallographic distances of 2.03 and 1.99 A. The computed Zn-Zn distance of 3.29 A is also in very good agreement with the crystallographic distance of 3.34 A. [Chen 2009]
Cloning in Homo sapiens: DNA sequence determination and analysis of the single HAGH gene encoding both the cytosolic and mitochondrial isozymes, in vitro transcription, 2 splicing forms of mRNA [Cordell 2004]; expressed in Escherichia coli [Ercolani 2016]
Purification in Homo sapiens: partial, multiple forms [Uotila 1979]; Affi-Gel 10 gel filtration [Ercolani 2016]
Application in Homo sapiens: medicine (cultivation of estrogen receptor positive MCF7 and estrogen receptor neagtive BT20 human breast cancer cells in presence of tamoxifen and 17beta-estradiol. Estradiol causes up to 60% decrease in enzyme mRNA in MCF7 cells, while there are no significant changes in presence of tamoxifen. In BT20 cells, tamoxifen causes a reduction of enzyme expression up to 85%.) [Rulli 2006]; medicine (GLX2 serves as a pro-survival factor of the p53 family and plays a critical role in the normal development and in the pathogenesis of various human diseases, including cancer, diabetes, and neurodegenerative diseases) [Xu 2006]
Names used in Homo sapiens: acetoacetylglutathione hydrolase [Ridderstroem 2000, Cordell 2004, Scire 2000, Scire 2002]; Germ cell specific protein [Ridderstroem 2000, Cordell 2004, Scire 2000, Scire 2002]; GLO II [Ridderstroem 2000, Cordell 2004, Scire 2000, Scire 2002]; glyoxalase II [Ridderstroem 2000, Cordell 2004, Scire 2000, Scire 2002, Antognelli 2006b, Xu 2006, Chen 2009, Danford 2010, Ercolani 2016, James 2017, Galeazzi 2018]; hydrolase, acetoacetylglutathione [Ridderstroem 2000, Cordell 2004, Scire 2000, Scire 2002]; hydrolase, hydroxyacylglutathione [Ridderstroem 2000, Cordell 2004, Scire 2000, Scire 2002]; Round spermatid protein RSP29 [Ridderstroem 2000, Cordell 2004, Scire 2000, Scire 2002]; S-2-hydroxylacylglutathione hydrolase [Ridderstroem 2000, Cordell 2004, Scire 2000, Scire 2002]; HAGH [Cordell 2004]; enzyme is a member of the zinc metallohydrolase family with a beta-lactamase fold [Cordell 2004]; GII [Scire 2002]; GlxII [Chen 2009, Danford 2010, Galeazzi 2018]; Glo2 [Ercolani 2016, James 2017]; hydroxyacylglutathione hydrolase [Ercolani 2016]

Protein in Arabidopsis thaliana: studied in [Crowder 1997, Ridderstroem 1997, Sukdeo 2008, Yadav 2008, Danford 2009]; GLX2-2 (O24496) [Yang 2003]; GLX2-2 (O24496) (recombinant enzyme expressed in Escherichia coli) [Schilling 2003]; GLX2-2 (O24496) (gene GLX2-2, cytosolic isozyme) [Zang 2001]; cytoslic isozyme; overexpresssion in minmal media containing either Zn, Fe, or Mn [Wenzel 2004]; At2g31350 (Q9SID3) [Marasinghe 2005]
Reaction and mechanism in Arabidopsis thaliana: S-(2-hydroxyacyl)glutathione + H2O = glutathione + a 2-hydroxy carboxylate (active site and reaction mechanism) [Zang 2001]
Natural substrates and products in Arabidopsis thaliana: the enzyme participates in the detoxification of cytotoxic and mutagenic 2-oxoaldehydes [Zang 2001]; the glyoxalase system is an ubiquitous pathway for the detoxification of highly reactive ketoaldehydes [Sukdeo 2008, Yadav 2008]; S-D-lactoylglutathione + H2O -> D-lactate + glutathione (second step in the glyoxalase system, detoxification of methylglyoxal) [Sukdeo 2008]; S-D-lactoylglutathione + H2O -> D-lactate + glutathione (second step in the glyoxalase system) [Yadav 2008]
Substrates and products in Arabidopsis thaliana: lactoylglutathione + H2O -> D-lactate + glutathione (S-D-lactoylglutathione) [Crowder 1997]; (S)-D-mandeloylglutathione + H2O -> D-mandelate + glutathione [Ridderstroem 1997]; lactoylglutathione + H2O -> D-lactate + glutathione [Ridderstroem 1997]; S-D-mandeloylglutathione + H2O -> D-mandelate + glutathione [Ridderstroem 1997]; S-mandeloylglutathione + H2O -> mandelate + glutathione [Ridderstroem 1997]; S-D-lactoylglutathione + H2O -> glutathione + D-lactate [Yang 2003, Schilling 2003, Zang 2001, Wenzel 2004]; S-lactoylglutathione + H2O -> D-lactate + glutathione [Wenzel 2004]; no substrate: S-formylglutathione [Marasinghe 2005]; S-acetoacetylglutathione + H2O -> acetoacetate + glutathione (hydrolysis at about half the rate of S-lactoylglutathione) [Marasinghe 2005]; S-acetylglutathione + H2O -> acetate + glutathione (hydrolysis about 10fold lower than of S-lactoylglutathione) [Marasinghe 2005]; S-glycolylglutathione + H2O -> ? + glutathione (hydrolysis at about half the rate of S-lactoylglutathione) [Marasinghe 2005]; S-lactonylglutathione + H2O -> ? + glutathione (hydrolysis about 10fold lower than of S-lactoylglutathione) [Marasinghe 2005]; S-lactoylglutathione + H2O -> D-lactate + glutathione (preferred substrae) [Marasinghe 2005]; S-mandeloylglutathione + H2O -> mandelic acid + glutathione (hydrolysis about 10fold lower than of S-lactoylglutathione) [Marasinghe 2005]; S-methyl hydroxy(phenyl)ethanethioate + H2O -> methanethiol + hydroxy(phenyl)acetic acid (thioester hydrolysis is promoted by an Fe(III)Zn(II) complex) [Danford 2009]
Metals and ions in Arabidopsis thaliana: Zn2+ (enzyme binds 2.1 mol of Zn(II) per monomer. The binding of Zn(II) is essential for enzyme viability and activity) [Crowder 1997]; Fe2+ (0.8 mol per mol of protein, wild-type enzyme, 0.4 mol per mol of protein, R248W mutant enzyme) [Schilling 2003]; Mn2+ (0.1 mol per mol of protein, R248W mutant enzyme) [Schilling 2003]; enzyme possesses a binuclear active site, metal ion binding structure and kinetics, overview [Schilling 2003]; Zn2+ (0.4 mol per mol of protein, wild-type enzyme, 2.1 mol per mol of protein, R248W mutant enzyme) [Schilling 2003]; Fe2+ (cytosolic isozyme, enzyme contains a zinc/iron binuclear metal center that is essential for substrate binding and catalysis, content of wild-type and mutant enzymes, overview) [Zang 2001]; Zn2+ (cytosolic isozyme, enzyme contains a zinc/iron binuclear metal center that is essential for substrate binding and catalysis, content of wild-type and mutant enzymes, overview) [Zang 2001]; Fe2+ [Wenzel 2004]; Iron (0.55 mol per mol of protein in minimal medium, located in the dinuclear site, metalloenzyme, enzyme binds a mixture of zinc, iron, and manganese when produced in cells grown in rich medium) [Wenzel 2004]; Mn2+ [Wenzel 2004]; Mn2+ (0.05 mol per mol of protein in minimal medium, metalloenzyme, enzyme binds a mixture of zinc, iron, and manganese when produced in cells grown in rich medium) [Wenzel 2004]; metal binding structure, and metal content under different media conditions, overview, enzyme shows positive cooperative metal binding [Wenzel 2004]; overexpresssion of enzyme in minmal media containing either Zn, Fe, or Mn results in enzyme binding an average of 1 equivalent of metal ion, and presence of antiferomagnetically and ferromagnetically coupled dinuclear metal centers. Enzyme does not exist as a mononuclear metal ion containing enzyme, and shows positive cooperativity in metal binding [Wenzel 2004]; Zn2+ [Wenzel 2004]; Zn2+ (0.5 mol per mol of protein in minimal medium, located in the dinuclear site, metalloenzyme, enzyme binds a mixture of zinc, iron, and manganese when produced in cells grown in rich medium) [Wenzel 2004]; Iron (1.04 mol per mol of enzyme, contains a predominant Fe(III)Zn(II) center and an anti-ferromagnetically coupled Fe(III)Fe(II) center) [Marasinghe 2005]; not: manganese [Marasinghe 2005]; Zinc (1.31 mol per mol of enzmye) [Marasinghe 2005]; the cytosolic and mitochondrial glxII from Arabidopsis thaliana contain varying ratios of Zn2+, Fe2+ and Mn2+ and exhibit broad metal activation [Sukdeo 2008]
Metals and ions in Arabidopsis thaliana: Zn2+ (glxII is a binuclear metalloenzyme with Zn2+ as the probable active site metal ion) [Sukdeo 2008]; Fe3+ (Arabidopsis thaliana mitochondrial and cytosolic gly II can accomodate a number of different metal centers, enzyme contains an iron-zinc binuclear metal center that os essential for activity) [Yadav 2008]; Mn2+ (no binding to Arabidopsis thaliana mitochondrial enzyme, but binding to cytosolic gly II) [Yadav 2008]; Zn2+ (binding affinity) [Yadav 2008]; Fe3+ (thioester hydrolysis is promoted by an Fe(III)Zn(II) complex. Thioester does not initially interact with the Fe(III) center, changes occur at this site over the course of the reaction. Formation of a Fe(III)-S-methyl ester moiety, which likely results from redox activity involving an iron(III) thiolate species. Thioester hydrolysis may involve initial coordination of the deprotonated alpha-hydroxy thioester to the zinc center followed by nucleophilic attack by a terminal Fe(III)-OH moiety and thiolate leaving group stabilization by the Fe(III) center) [Danford 2009]; Zn2+ (thioester hydrolysis is promoted by an Fe(III)Zn(II) complex. Thioester hydrolysis may involve initial coordination of the deprotonated alpha-hydroxy thioester to the zinc center followed by nucleophilic attack by a terminal Fe(III)-OH moiety and thiolate leaving group stabilization by the Fe(III) center) [Danford 2009]
Activators (+) in Arabidopsis thaliana: the Fe(III)Zn(II) complex [(2-{[bis(2-pyridylmethyl)amino]methyl}-6-[{[2-hydroxyphenyl)methyl]-(2-pyridylmethyl)amino}methyl]-4-methylphenolFe(III)Zn(II)(micro-O2C2H3)2]ClO4 promotes thioester hydrolysis [Danford 2009]
Inhibitors (-) in Arabidopsis thaliana: N,S-bis-(9-fluorenylmethoxycarbonyl)glutathione [Yang 2003]; N,S-bis-(phenylmethoxycarbonyl)glutathione [Yang 2003]; N-(9-fluorenylmethoxycarbonyl)-S-phenylmethoxycarbonylglutathione [Yang 2003]; N-(9-fluorenylmethoxycarbonyl)glutathione [Yang 2003]; N-phenylmethoxycarbonyl-S-(9-fluorenylmethoxycarbonyl)glutathione [Yang 2003]; N-phenylmethoxycarbonylglutathione [Yang 2003]; S-(9-fluorenylmethoxycarbonyl)glutathione [Yang 2003]; S-(N-hydroxy-N-bromophenylcarbamoyl)glutathione [Yang 2003]; S-phenylmethoxycarbonylglutathione [Yang 2003]; Fe2+ (addition to the medium slightly reduces the activity in vivo) [Schilling 2003]; Mn2+ (addition to the medium reduces the activity in vivo) [Schilling 2003]; N,S-bis-carbobenzoxy-glutathione [Yadav 2008]; N,S-bis-FMOC-glutathione [Yadav 2008]

References:
[vander Jagt 1989] vander Jagt, D.L. The glyoxalase system (1989), Coenzymes and cofactors, Glutathione, Chem. Biochem. Med. Aspects Pt. A (Dolphin D, Poulson R, Avromonic O, eds. ) John Wiley & Sons, New York, 3, 597-641.
[Uotila 1979] Uotila, L. Glutathione thiol esterases of human red blood cells. Fractionation by gel electrophoresis and isoelectric focusing (1979), Biochim. Biophys. Acta, 580, 277-288.
[Uotila 1973] Uotila, L. Purification and characterization of S-2-hydroxyacylglutathione hydrolase (glyoxalase II) from human liver (1973), Biochemistry, 12, 3944-3951.
[Van der Jagt 1993] Van der Jagt, D.L. Glyoxalase II: molecular characteristics, kinetic and mechanism (1993), Biochem. Soc. Trans., 21, 522-527.
[Gillespie 1981] Gillespie, E. The tumor promoting phorbol diester, 12-O-tetradecanoylphorbol-13-acetate (TPA) increases glyoxalase I and decreases glyoxalase II activity in human polymorphonuclear leukocytes (1981), Biochem. Biophys. Res. Commun., 98, 463-470.
[Cameron 1999] Cameron, A.D.; Ridderstrom, M.; Olin, B.; Mannervik, B. Crystal structure of human glyoxalase II and its complex with a glutathione thiolester substrate analogue (1999), Structure Fold. Des., 7, 1067-1078.
[Aceto 1998] Aceto, A.; Dragani, B.; Melino, S.; Principato, G.; Saccucci, F.; Gualtieri, G.; Petruzzelli, R. Structural characterization of human glyoxalase II as probed by limited proteolysis (1998), Biochem. Mol. Biol. Int., 44, 761-769.
[Allen 1993] Allen, R.E.; Lo, T.W.C.; Thornalley, P.J. Purification and characterisation of glyoxalase II from human red blood cells (1993), Eur. J. Biochem., 213, 1261-1267.
[Crowder 1997] Crowder, M.W.; Maiti, M.K.; Banovic, L.; Makaroff, C.A. Glyoxalase II from A. thaliana requires Zn(II) for catalytic activity (1997), FEBS Lett., 418, 351-354.
[Uotila 1989] Uotila, L. Glutathione thiol esterases (1989), Coenzymes and cofactors, Glutathione, Chem. Biochem. Med. Aspects Pt. A (Dolphin D, Poulson R, Avromonic O, eds. ) John Wiley & Sons, New York, 3, 767-804.
[Ridderstroem 1997] Ridderstroem, M.; Mannervik, B. Molecular cloning and charaterization of the thiolesterase glyoxalase II from Arabidopsis thaliana (1997), Biochem. J., 322, 449-454.
[Dragani 1999] Dragani, B.; Cocco, R.; Ridderstroem, M.; Stenberg, G.; Mannervik, B.; Aceto, A. Unfolding and refolding of human glyoxalase II and its single-tryptophan mutants (1999), J. Mol. Biol., 291, 481-490.
[Ridderström 1996] Ridderström, M.; Saccucci, F.; Hellman, U.; Bergman, T.; Principato, G.; Mannervik, B. Molecular cloning, heterologous expression, and characterization of human glyoxalase II (1996), J. Biol. Chem., 271, 319-323.
[Yang 2003] Yang, K.W.; Sobieski, D.N.; Carenbauer, A.L.; Crawford, P.A.; Makaroff, C.A.; Crowder, M.W. Explaining the inhibition of glyoxalase II by 9-fluorenylmethoxycarbonyl-protected glutathione derivatives (2003), Arch. Biochem. Biophys., 414, 271-278.
[Schilling 2003] Schilling, O.; Wenzel, N.; Naylor, M.; Vogel, A.; Crowder, M.; Makaroff, C.; Meyer-Klaucke, W. Flexible metal binding of the metallo-beta-lactamase domain: glyoxalase II incorporates iron, manganese, and zinc in vivo (2003), Biochemistry, 42, 11777-11786.
[Ridderstroem 2000] Ridderstroem, M.; Jemth, P.; Cameron, A.D.; Mannervik, B. The active-site residue tyr-175 in human glyoxalase II contributes to binding of glutathione derivatives (2000), Biochim. Biophys. Acta, 1481, 344-348.
[Zang 2001] Zang, T.M.; Hollman, D.A.; Crawford, P.A.; Crowder, M.W.; Makaroff, C.A. Arabidopsis glyoxalase II contains a zinc/iron binuclear metal center that is essential for substrate binding and catalysis (2001), J. Biol. Chem., 276, 4788-4795.
[Cordell 2004] Cordell, P.A.; Futers, T.S.; Grant, P.J.; Pease, R.J. The human hydroxyacylglutathione hydrolase (HAGH) gene encodes both cytosolic and mitochondrial forms of glyoxalase II (2004), J. Biol. Chem., 279, 28653-28661.
[Wenzel 2004] Wenzel, N.F.; Carenbauer, A.L.; Pfiester, M.P.; Schilling, O.; Meyer-Klaucke, W.; Makaroff, C.A.; Crowder, M.W. The binding of iron and zinc to glyoxalase II occurs exclusively as di-metal centers and is unique within the metallo-beta-lactamase family (2004), J. Biol. Inorg. Chem., 9, 429-438.
[Scire 2000] Scire, A.; Tanfani, F.; Saccucci, F.; Bertoli, E.; Principato, G. Specific interaction of cytosolic and mitochondrial glyoxalase II with acidic phospholipids in form of liposomes results in the inhibition of the cytosolic enzyme only (2000), Proteins, 41, 33-39.
[Scire 2002] Scire, A.; Saccucci, F.; Bertoli, E.; Cambria, M.T.; Principato, G.; D'Auria, S.; Tanfani, F. Effect of acidic phospholipids on the structural properties of recombinant cytosolic human glyoxalase II (2002), Proteins, 48, 126-133.
[Rulli 2006] Rulli, A.; Antognelli, C.; Prezzi, E.; Baldracchini, F.; Piva, F.; Giovannini, E.; Talesa, V. A possible regulatory role of 17beta-estradiol and tamoxifen on glyoxalase I and glyoxalase II genes expression in MCF7 and BT20 human breast cancer cells (2006), Breast Cancer Res. Treat., 96, 187-196.
[Marasinghe 2005] Marasinghe, G.P.K.; Sander, I.M.; Bennett, B.; Periyannan, G.; Yang, K.W.; Makaroff, C.A.; Crowder, M.W. Structural Studies on a mitochondrial glyoxalase II (2005), J. Biol. Chem., 280, 40668-40675.
[Antognelli 2006b] Antognelli, C.; Baldracchini, F.; Talesa, V.N.; Costantini, E.; Zucchi, A.; Mearini, E. Overexpression of glyoxalase system enzymes in human kidney tumor (2006), Cancer J., 12, 222-228.
[Xu 2006] Xu, Y.; Chen, X. Glyoxalase II, a detoxifying enzyme of glycolysis byproduct methylglyoxal and a target of p63 and p73, is a pro-survival factor of the p53 family (2006), J. Biol. Chem., 281, 26702-26713.
[Park 2006] Park, H.; Nam, S.; Lee, J.K.; Yoon, C.N.; Mannervik, B.; Benkovic, S.J.; Kim, H. Design and evolution of new catalytic activity with an existing protein scaffold (2006), Science, 311, 535-538.
[Sukdeo 2008] Sukdeo, N.; Honek, J.F. Microbial glyoxalase enzymes: metalloenzymes controlling cellular levels of methylglyoxal (2008), Drug Metabol. Drug Interact., 23, 29-50.
[Yadav 2008] Yadav, S.K.; Singla-Pareek, S.L.; Sopory, S.K. An overview on the role of methylglyoxal and glyoxalases in plants (2008), Drug Metabol. Drug Interact., 23, 51-68.
[Chen 2009] Chen, S.L.; Fang, W.H.; Himo, F. Reaction mechanism of the binuclear zinc enzyme glyoxalase II - A theoretical study (2009), J. Inorg. Biochem., 103, 274-281.
[Danford 2009] Danford, J.J.; Dobrowolski, P.; Berreau, L.M. Thioester hydrolysis reactivity of an Fe(III)Zn(II) complex (2009), Inorg. Chem., 48, 11352-11361.
[Danford 2010] Danford, J.J.; Arif, A.M.; Berreau, L.M. Thioester hydrolysis promoted by a mononuclear zinc complex (2010), Inorg. Chem., 49, 778-780.
[Ercolani 2016] Ercolani, L.; Scire, A.; Galeazzi, R.; Massaccesi, L.; Cianfruglia, L.; Amici, A.; Piva, F.; Urbanelli, L.; Emiliani, C.; Principato, G.; Armeni, T. A possible S-glutathionylation of specific proteins by glyoxalase II An in vitro and in silico study (2016), Cell Biochem. Funct., 34, 620-627 .
[James 2017] James, A.M.; Hoogewijs, K.; Logan, A.; Hall, A.R.; Ding, S.; Fearnley, I.M.; Murphy, M.P. Non-enzymatic N-acetylation of lysine residues by acetylCoA often occurs via a proximal S-acetylated thiol intermediate sensitive to glyoxalase II (2017), Cell Rep., 18, 2105-2112 .
[Galeazzi 2018] Galeazzi, R.; Laudadio, E.; Falconi, E.; Massaccesi, L.; Ercolani, L.; Mobbili, G.; Minnelli, C.; Scire, A.; Cianfruglia, L.; Armeni, T. Protein-protein interactions of human glyoxalase II findings of a reliable docking protocol (2018), Org. Biomol. Chem., 16, 5167-5177 .